NKPD1 (Homo sapiens): relations recorded in Comparative Toxicogenomics Database
Gene-to-gene relations here were derived automatically, often by joining two papers through a shared chemical. They need not mean that one gene acts on the other.

NKPD1 has its expression controlled by TGFB1 [PMID 30165855].
NKPD1 is affected by 17beta-estradiol [PMID 30165855]; Lactic Acid [PMID 30851411]; N(alpha)-methyl-L-tryptophan [PMID 31054353]; O-methyleugenol [PMID 32234424]; S-(1,2-dichlorovinyl)-L-cysteine [PMID 35811015]; aristolochic acid A [PMID 33212167]; avobenzone [PMID 31016361]; benzo[a]pyrene [PMID 27901495, 32234424]; cisplatin [PMID 27392435]; lipopolysaccharide [PMID 35811015]; valproic acid [PMID 29154799].